MNXR164301: glycoprotein-mannosyl O(6)-kinase

Reaction: H(+) (MNXM1) + ADP (MNXM40333) + a 3-O-[N-acetyl-beta-D-galactosaminyl-(1->3)-N-acetyl-beta-D-glucosaminyl-(1->4)-6-phospho-alpha-D-mannosyl)]-Ser/Thr-[protein] (MNXM744096) = ATP (MNXM3) + a 3-O-[N-acetyl-beta-D-galactosaminyl-(1->3)-N-acetyl-beta-D-glucosaminyl-(1->4)-alpha-D-mannosyl]-(Ser/Thr)-[protein] (MNXM744095)
Mass and charge balanced.
Compounds:
- H(+) (MNXM1; mnx:PROTON), H, charge 1, SMILES [H+]
- ADP (MNXM40333; chebi:456216), C10H12N5O10P2, charge -3, SMILES NC1=NC=NC2=C1N=CN2[C@@H]1O[C@H](COP(=O)([O-])OP(=O)([O-])[O-])[C@@H](O)[C@H]1O
- a 3-O-[N-acetyl-beta-D-galactosaminyl-(1->3)-N-acetyl-beta-D-glucosaminyl-(1->4)-6-phospho-alpha-D-mannosyl)]-Ser/Thr-[protein] (MNXM744096; metacycM:bGalNAc-13-bGlucNAc-14-Man6P-R), C25H39N3O20P*3, charge -2, SMILES [*]N[C@H](C([*])=O)[C@H]([*])O[C@H]1O[C@H](COP(=O)([O-])[O-])[C@@H](O[C@@H]2O[C@H](CO)[C@@H](O)[C@H](O[C@@H]3O[C@H](CO)[C@H](O)[C@H](O)[C@H]3NC(C)=O)[C@H]2NC(C)=O)[C@H](O)[C@@H]1O
- ATP (MNXM3; chebi:30616), C10H12N5O13P3, charge -4, SMILES NC1=NC=NC2=C1N=CN2[C@@H]1O[C@H](COP(=O)([O-])OP(=O)([O-])OP(=O)([O-])[O-])[C@@H](O)[C@H]1O
- a 3-O-[N-acetyl-beta-D-galactosaminyl-(1->3)-N-acetyl-beta-D-glucosaminyl-(1->4)-alpha-D-mannosyl]-(Ser/Thr)-[protein] (MNXM744095; metacycM:bGalNAc-13-bGlucNAc-14-Man-R), C25H40N3O17*3, charge 0, SMILES [*]N[C@H](C([*])=O)[C@H]([*])O[C@H]1O[C@H](CO)[C@@H](O[C@@H]2O[C@H](CO)[C@@H](O)[C@H](O[C@@H]3O[C@H](CO)[C@H](O)[C@H](O)[C@H]3NC(C)=O)[C@H]2NC(C)=O)[C@H](O)[C@@H]1O
EC numbers: 2.7.1.183 (glycoprotein-mannosyl O(6)-kinase)

The same reaction in each source database:
- MetaCyc RXN-19397: ATP + a 3-O-[N-acetyl-beta-D-galactosaminyl-(1->3)-N-acetyl-beta-D-glucosaminyl-(1->4)-alpha-D-mannosyl]-(Ser/Thr)-[protein] => a 3-O-[N-acetyl-beta-D-galactosaminyl-(1->3)-N-acetyl-beta-D-glucosaminyl-(1->4)-6-phospho-alpha-D-mannosyl)]-Ser/Thr-[protein] + ADP + H+
